A KEGG ortholog group

## Reactions catalysed
6'-Oxo-G418 + L-Glutamate <=> Antibiotic JI-20B + 2-Oxoglutarate (R11299)
Gentamicin C2 <=> Gentamicin C2a (R11300)
Antibiotic JI-20B <=> Antibiotic JI-20Ba (R11301)

## Pathways
Neomycin, kanamycin and gentamicin biosynthesis (map00524)
Biosynthesis of secondary metabolites (map01110)

Name of this ortholog: JI-20B transaminase / epimerase
KEGG ortholog K20597
Symbol: genB2
EC: 2.6.1.-

## Cross-references
COG: COG0001

## References
Gu Y et al. Biosynthesis of Epimers C2 and C2a in the Gentamicin C Complex. Chembiochem 16:1933-42 (2015) doi:10.1002/cbic.201500258
